# L-iduronate-2-sulfate 2-sulfohydrolase
KEGG reaction R07821

Equation
G13041 + H2O <=> G13042 + Sulfate

Compounds
H2O (C00001, H2O)
Sulfate (C00059, H2SO4)

Pathways
Glycosaminoglycan degradation (map00531)
Metabolic pathways (map01100)

Modules
Dermatan sulfate degradation (M00076)

Enzymes
iduronate-2-sulfatase (EC 3.1.6.13)

Orthologs
iduronate 2-sulfatase (IDS, K01136): human IDS
